Organism: Homo sapiens

Steps (the source gives no order; links and order are inferred where one step's product is used by another), forming a cycle whose starting point here is arbitrary:

Step 1
Reaction: CTLA-4 (CTLA4) + CD28/CD80 => CD28 + CTLA-4/CD80
Where:
  CD28/CD80 = complex of CD28, CD80
  CTLA-4/CD80 = complex of CTLA-4 (CTLA4), CD80
Next: step 8, step 2, step 4

Step 2: Complex assembly
Reaction: CD28 + CD-86 (CD86) [extracellular region] => CD28/CD86
Where:
  CD28/CD86 = complex of CD28, CD-86 (CD86)
Next: step 10, step 3, step 6, step 12

Step 3
Reaction: CD28/CD86 + CTLA-4 (CTLA4) => CD28 + CTLA-4/CD86
Where:
  CTLA-4/CD86 = complex of CTLA-4 (CTLA4), CD-86 (CD86)
Next: step 2, step 13, step 4

Step 4: Complex assembly
Reaction: CD80 [extracellular region] + CD28 => CD28/CD80
Next: step 1, step 9, step 5, step 11

Step 5
Reaction: GRB2 => GRB2 {active}
Catalyst: CD28/CD80
Next: step 7

Step 6
Reaction: GRB2 => GRB2 {active}
Catalyst: CD28/CD86
Next: step 7

Step 7
Reaction: ITK => ITK {active}
Catalyst: GRB2 {active}
Next: T cell activation

Step 8
Reaction: SHP-2 (PTPN11) => SHP-2 (PTPN11) {active}
Catalyst: CTLA-4/CD80
Next: T cell activation

Step 9
Reaction: PI3K => PI3K {active}
Catalyst: CD28/CD80
Where:
  PI3K = complex of PI3K regulatory subunit polypeptide 1 (PIK3R1), phosphatidylinositol-4,5-bisphosphate 3-kinase (PIK3CA)
  PI3K {active} = complex of PI3K regulatory subunit polypeptide 1 (PIK3R1), phosphatidylinositol-4,5-bisphosphate 3-kinase (PIK3CA)
Next: T cell activation

Step 10
Reaction: PI3K => PI3K {active}
Catalyst: CD28/CD86
Next: T cell activation

Step 11
Reaction: LCK => LCK {active}
Catalyst: CD28/CD80
Next: T cell activation

Step 12
Reaction: LCK => LCK {active}
Catalyst: CD28/CD86
Next: T cell activation

Step 13
Reaction: SHP-2 (PTPN11) => SHP-2 (PTPN11) {active}
Catalyst: CTLA-4/CD86
Next: T cell activation

Step 14: Complex assembly
Reaction: ICOS + B7-H (ICOSLG) [extracellular region] => B7-H/ICOS
Where:
  B7-H/ICOS = complex of B7-H (ICOSLG), ICOS
Next: negative regulation of alpha-beta T cell activation

Step 15: Complex assembly
Reaction: TCR-CD3 + MHC class II => MHC II/TCR-CD3
Where:
  TCR-CD3 = complex of 2 CD3E antigen epsilon polypeptide, TCR-beta (TRB), CD3D antigen delta polypeptide, TCR-alpha (TRA), 2 CD3Z antigen zeta polypeptide (CD247), CD3G antigen gamma polypeptide
  MHC class II = complex of MHC class II alpha (HLA-DRA), MHC class II beta (HLA-DRB1)
  MHC II/TCR-CD3 = complex of CD3E antigen epsilon polypeptide, MHC class II alpha (HLA-DRA), TCR-beta (TRB), CD3D antigen delta polypeptide, TCR-alpha (TRA), MHC class II beta (HLA-DRB1), CD3Z antigen zeta polypeptide (CD247), CD3G antigen gamma polypeptide
Next: T cell activation

Members (20): CD247, CD28, CD3D, CD3E, CD3G, CD80, CD86, CTLA4, GRB2, HLA-DRA, HLA-DRB1, ICOS, ICOSLG, ITK, LCK, PIK3CA, PIK3R1, PTPN11, TRA, TRB

These steps make up the pathway: the co-stimulatory signal during t-cell activation
BioCarta (as imported by the Pathway Interaction Database) ctla4pathway

Outcomes:
- T cell activation: inhibited by: SHP-2 (PTPN11) {active}
- T cell activation: activated by: LCK {active}
- T cell activation: activated by: PI3K {active}
- T cell activation: activated by: ITK {active}
- T cell activation: activated by: MHC II/TCR-CD3
- negative regulation of alpha-beta T cell activation: activated by: B7-H/ICOS